MVP
Organism: Homo sapiens
Identifier: Q14764
Protein name: Major vault protein

Regulation collected from pathway and interaction resources:
- Signalling regulators without a cited paper, each activates MVP: LBR [Wang]
- Signalling regulators without a cited paper, each inhibits MVP: LRPAP1, MRAP [KEGG]
- STAT1 (Signal transducer and activator of transcription 1-alpha/beta) induces transcription of MVP [ARACNe-GTEx, DoRothEA-A, ExTRI, ORegAnno, PAZAR, TRRUST, DoRothEA confidence A; PMID 16418217]
- TP53 (Cellular tumor antigen p53) induces transcription of MVP [ARACNe-GTEx, ExTRI, HTRI, HTRIdb, DoRothEA confidence D; PMID 19472297]
- USF1 (Upstream stimulatory factor 1) induces transcription of MVP [ExTRI, NTNU.Curated, TRRUST, DoRothEA confidence D; PMID 24173679]
- Binding partners, no direction known: MVP [HuRI, IntAct, Lit-BM-17; PMID 21988832, 24722188, 25416956, 32296183]; PARP4 [BioGRID, HINT, HPRD, Lit-BM-17; PMID 11855821, 10477748, 33961781]; PTEN [HPRD, Lit-BM-17; PMID 12177006]

Intercellular roles and location: ecm, extracellular, intracellular
NetPath pathways: Epidermal growth factor receptor (EGFR)